# symR

Organism: Escherichia coli K-12 MG1655
Source: RegulonDB 14.5
Location: 4579835-4579911, forward strand
Promoter sequences: the transcription start is the capital letter

Genes in order:
1. symR (b4625): small regulatory RNA antitoxin SymR

Transcription units:
- symR, from promoter symRp (sigma70), start 0 from symR, sequence atgacggttatttgccggggagacttctgcttcgaacggttgtgcaatagaatgcgtgtcAgtcataactgctattctcca. Strong evidence, PMID 15718303, 17462020.
